Reaction: cyclic ketone + a quinol = Cyclic alcohol + a quinone
Not balanced or not checked.

The same reaction in each source database:
- MetaCyc: a cyclic alcohol + a quinone => a cyclic ketone + a quinol

Names: cyclic alcohol dehydrogenase (quinone)
EC numbers: 1.1.5.7 (cyclic alcohol dehydrogenase (quinone))
Source identifiers: MetaCyc RXN-11239
MetaNetX MNXR116794
